Organism: Bacillus subtilis 168
Source: SubtiWiki functional category

Genes and their functions:
- aimB (BSU_02060): uptake of threonine and serine
   product: amino acid permease
   reaction: uptake of threonine and serine [PMID 32743959], (symport with H+); uptake of diaminopropionate [PMID 38470260], (symport with H+)
   localization: cell membrane (according to UniProt)
- asd (BSU_16750): biosynthesis of threonine, lysine, dipicolic acid, peptidoglycan
   product: aspartate-semialdehyde dehydrogenase
   EC: 1.2.1.11
   reaction: L-aspartate 4-semialdehyde + NADP+ + phosphate => 4-phospho-L-aspartate + H+ + NADPH (according to UniProt)
   modification: phosphorylation on Ser-98 AND Tyr-146 [PMID 17218307]
   essential: yes
- bcaP (BSU_09460): uptake of branched-chain amino acids, threonine, serine, and asparagine
   product: amino acid transporter
   reaction: high affinity uptake of isoleucine and valine [PMID 25645558], (symport with H+); uptake of threonine [PMID 32743959], (symport with H+); uptake of serine [PMID 32743959], (symport with H+); uptake of asparagine [PMID 38193659], (symport with H+); uptake of diaminopropionic acid [PMID 38470260], (symport with H+)
   localization: cell membrane [PMID 18763711]
- dapA (BSU_16770): biosynthesis of lysine and peptidoglycan
   product: dihydrodipicolinate synthase
   EC: 4.2.1.52
   reaction: L-aspartate 4-semialdehyde + pyruvate => (2S,4S)-4-hydroxy-2,3,4,5-tetrahydrodipicolinate + H+ + H2O (according to UniProt)
   localization: cytoplasm (according to Swiss-Prot)
   essential: yes
- dapB (BSU_22490): biosynthesis of lysine and peptidoglycan
   product: dihydrodipicolinate reductase (NADPH)
   EC: 1.3.1.26
   reaction: (S)-2,3,4,5-tetrahydrodipicolinate + H2O + NAD+ => (2S,4S)-4-hydroxy-2,3,4,5-tetrahydrodipicolinate + H+ + NADH (according to UniProt); (S)-2,3,4,5-tetrahydrodipicolinate + H2O + NADP+ => (2S,4S)-4-hydroxy-2,3,4,5-tetrahydrodipicolinate + H+ + NADPH (according to UniProt)
   cofactors: NADP+
   essential: yes
- dapF (BSU_32170): biosynthesis of lysine and peptidoglycan
   product: diaminopimelate epimerase
   EC: 5.1.1.7
   reaction: LL-2,6-diaminoheptanedioate => meso-2,6-diaminopimelate (according to UniProt)
   localization: cytoplasm (according to Swiss-Prot)
   essential: yes
- dapG (BSU_16760): biosynthesis of lysine and peptidoglycan
   product: aspartokinase I (alpha and beta subunits)
   EC: 2.7.2.4
   reaction: ATP + L-aspartate => 4-phospho-L-aspartate + ADP (according to UniProt)
   effectors: inhibited by diaminopimelic acid [PMID 2152900]
   essential: yes
- hom (BSU_32260): biosynthesis of methionine and threonine
   product: homoserine dehydrogenase (NADPH)
   EC: 1.1.1.3
   reaction: L-aspartate 4-semialdehyde + NAD(P)H+H+ => L-homoserine + NAD(P)+ [PMID 6786715]
   cofactors: NADPH [PMID 6786715]
- lysA (BSU_23380): biosynthesis of lysine
   product: diaminopimelate decarboxylase
   EC: 4.1.1.20
   reaction: H+ + meso-2,6-diaminopimelate => CO2 + L-lysine (according to UniProt)
   cofactors: PLP (according to UniProt)
- lysC (BSU_28470): biosynthesis of lysine
   product: aspartokinase II (alpha and beta subunits)
   EC: 2.7.2.4
   reaction: ATP + L-aspartate => 4-phospho-L-aspartate + ADP (according to UniProt)
   effectors: feedback inhibition by lysine [PMID 15033471]
   localization: cytoplasm (according to UniProt)
- patA (BSU_14000): biosynthesis of lysine and peptidoglycan
   product: aminotransferase
   EC: 2.6.1.-
   reaction: N-acetyl-2-amino-6-ketopimelate - N-acetyl-L,L-2,6-diaminopimelate [PMID 24261876]; 2-oxoglutarate + N-acetyl-LL-2,6-diaminoheptanedioate => L-2-acetamido-6-oxoheptanedioate + L-glutamate (according to UniProt)
   cofactors: PLP
   localization: cytoplasm (according to Swiss-Prot)
   essential: yes
- thrB (BSU_32240): biosynthesis of threonine
   product: homoserine kinase
   EC: 2.7.1.39
   reaction: ATP + L-homoserine => ADP + H+ + O-phospho-L-homoserine (according to UniProt)
   localization: cytoplasm (according to Swiss-Prot)
- thrC (BSU_32250): biosynthesis of threonine
   product: threonine synthase
   EC: 4.2.3.1
   reaction: O-phospho-L-homoserine + H2O => L-threonine + phosphate (according to UniProt); has additional threonine dehydratase activity [PMID 27260660]
   cofactors: PLP
- thrD (BSU_03790): biosynthesis of threonine
   product: aspartokinase III
   EC: 2.7.2.4
   reaction: ATP + L-aspartate => 4-phospho-L-aspartate + ADP (according to UniProt)
   effectors: inhibited by the simultaneous presence of threonine and lysine [PMID 11471740]
- thrR (BSU_27910): control of threonine biosynthesis
   product: transcription repressor of threonine biosynthetic genes
   reaction: control of the threonine biosynthetic genes (hom-thrC-thrB and thrD) [PMID 27260660]
   effectors: lysine and cysteine (indirectly) inhibit DNA-binding activity of ThrR [PMID 27260660]
- ykuR (BSU_14190): biosynthesis of lysine and peptidoglycan
   product: N-acetyl-diaminopimelate deacetylase
   EC: 3.5.1.47
   reaction: N-acetyl-LL-2,6-diaminopimelate + H2O -→ acetate + LL-2,6-diaminopimelate [PMID 24261876]
   localization: forms uniformly distributed foci in the cytoplasm [PMID 24261876]
   essential: yes
- yvsH (BSU_33330): uptake of lysine
   product: putative lysine transporter
   localization: cell membrane [PMID 18763711]

This is the category Biosynthesis/ acquisition of lysine/ threonine

Parent categories: Metabolism > Amino acid/ nitrogen metabolism > Biosynthesis/ acquisition of amino acids
